Data on one enzyme class from the literature (BRENDA)
Reaction: Carbamoyl phosphate + oxamate = phosphate + Oxalureate
Natural substrates and products in Escherichia coli: phosphate + N-carbamoyl-2-oxoglycine <=> carbamoyl phosphate + oxamate (in the reverse reaction the quantity of generated oxalurate is relatively limited) [Kim 2024]; phosphate + N-carbamoyl-2-oxoglycine <=> carbamoyl phosphate + oxamate [Kim 2021]
Substrates and products in Escherichia coli: carbamoyl phosphate + oxamate <=> phosphate + N-carbamoyl-2-oxoglycine [Kim 2024]; HPLC, TIC, LC-MS, and NMR analyses of substrate and product [Kim 2024]; phosphate + N-carbamoyl-2-oxoglycine <=> carbamoyl phosphate + oxamate [Kim 2024]
Metals and ions in Escherichia coli: Mg2+ (required, optimal at 2.5 mM) [Kim 2024]
KM in Escherichia coli: the OXTCase kinetics are analyzed using purified AllF, AllG, and AllH (FdrA, YlbE, and YlbF) [Kim 2024]; 1.3 mM for Carbamoyl phosphate (pH 9.0, 30°C, recombinant His-tagged enzyme) [Kim 2024]; 36.9 mM for oxamate (pH 9.0, 30°C, recombinant His-tagged enzyme) [Kim 2024]
kcat in Escherichia coli: 35.5 s-1 for Carbamoyl phosphate (pH 9.0, 30°C, recombinant His-tagged enzyme) [Kim 2024]; 58.5 s-1 for oxamate (pH 9.0, 30°C, recombinant His-tagged enzyme) [Kim 2024]
Function in Escherichia coli: evolution (Escherichia coli OXTCase is a distinct transcarbamylase that shows no similarity with known enzymes of the transcarbamylase family such as aspartate transcarbamylase (ATCase), ornithine transcarbamylase (OTCase), and YgeW transcarbamylase (YTCase). The enzyme is a member of the transcarbamylase group) [Kim 2024]; metabolism (the enzyme activity of OXTCase is involved in degradation of allantoin. Allantoin undergoes hydrolytic ring cleavage (AllB), further hydrolysis (AllC), and oxidation (AllD) processes to release 2 moles of NH3 and then becomes ureidoglycolate (C3H6N2O4). Enzyme OXTCase is responsible for the step splitting oxalurate into oxamate and carbamoyl phosphate. The latter can lead to the formation of ATP by catabolic carbamate kinase (CK), but oxamate is not further metabolized) [Kim 2024]; physiological function (Escherichia coli can degrade and recycle allantoin but only anaerobically. AllF-AllG-AllH (FdrA-YlbE-YlbF) forms the OXTCase enzyme. The enzyme is involved in degradation of allantoin and is responsible for the step splitting oxalurate into oxamate and carbamoyl phosphate) [Kim 2024]; physiological function (the OXTCase of Escherichia coli is encoded by three genes, allF (fdrA), allG (ylbE), and allH (ylbF), and the OXTCase kinetics are analyzed using purified AllF, AllG, and AllH (FdrA, YlbE, and YlbF)) [Kim 2024]; metabolism (the anaerobic allantoin degradation pathway involving the enzyme is linked to succinate production via the glyoxylate pathway during glycerol fermentation. Wild-type Escherichia coli is limited in producing succinate from glycerol as the sole carbon source under anaerobic conditions because it is energetically unfavorable, while Escherichia coli FdrAD296Y mutant increases glyoxylate conversion to malate by accelerating oxamate production, which promotes carbon flow through the C4 branch, leading to increased succinate production) [Kim 2021]; physiological function (FdrA plays a crucial role in oxamate production. FdrA catalyzes a global prokaryote orphan reaction for anaerobic allantoin degradation, a model pathway through glyoxylate leading to succinate production under conditions of glycerol fermentation is presented) [Kim 2021]
Expression in Escherichia coli: up-regulated (transcription of fdrA is induced under anaerobic allantoin degradation conditions) [Kim 2021]
Variants in Escherichia coli: DELTAfdrA fails to convert oxalurate to carbamoyl phosphate and oxamate during anaerobic allantoin degradation, and this degradation is bypassed using an alternative pathway from ureidoglycolate to glyoxylate involving ureidoglycolate lyase. Furthermore, the blockage of oxamate formation in mutant DELTAfdrA is restored by a complement plasmid containing fdrA, and a transcriptional fusion fdrA-lacZ is induced by allantoin under anaerobic conditions. Complementation of the triple mutant by multiple gene combinations on plasmids [C(allFGH), C(allFG), and C(allGH)] is investigated during anaerobic growth on allantoin (40 mM) as the nitrogen source for 72 h. Complementation with all three genes (allFGH) restores the oxamate level of the triple mutant to that of the wild-type strain. Complementation with allFG or allGH shows a lower level of restoration, at 7% and 16% of the wild-type oxamate level, respectively [Kim 2024]; D296Y (naturally occurring mutation, the FdrAD296Y variant increases glyoxylate conversion to malate by accelerating oxamate production, which promotes carbon flow through the C4 branch, leading to increased succinate production) [Kim 2021]; wild-type Escherichia coli is adapted to syntrophic growth with Methanobacterium formicicum for glycerol fermentation over 44 weeks leading to rapid evolution through repeated emergence of mutators that introduced a large number of nucleotide variants. Many mutators increase to high frequencies but remain polymorphic throughout the continuous cultivation. The evolved Escherichia coli populations exhibit gains both in fitness and succinate production, but only for growth under glycerol fermentation with Methanobacterium formicicum (laboratory conditions) and not under other growth conditions. Mutant alleles of the 69 single nucleotide polymorphisms (SNPs) are identified in the adapted Escherichia coli populations, analysis of phenotypic changes caused by 84 variants, including 15 nonsense variants, revealing that FdrAD296Y is the most significant variant leading to increased succinate production, overview [Kim 2021]
Subunits in Escherichia coli: x * 46000, recombinant enzyme construct His6-AllF-AllG-AllH-His6, SDS-PAGE [Kim 2024]; AllF has been determined to be a homodimer through crystallization structure analysis (PDB ID 3DMY) [Kim 2024]
pH optimum in Escherichia coli: 8-9 (recombinant enzyme) [Kim 2024]
pH range in Escherichia coli: 8-10 (recombinant enzyme, no activity at pH 6.0-7.0) [Kim 2024]
Temperature optimum in Escherichia coli: 30 °C (recombinant enzyme) [Kim 2024]
Temperature range in Escherichia coli: 25-37 °C (recombinant enzyme) [Kim 2024]
Crystal structure in Escherichia coli: AllF has been determined to be a homodimer, crystallization structure analysis (PDB ID 3DMY) [Kim 2024]
Cloning in Escherichia coli: allFGH (fdrA, ylbE, and ylbF) are the genes that encode the global orphan enzyme OXTCase. The three genes form an operon together with allK (ybcF), encoding catabolic carbamate kinase. The allFGHK operon is located directly downstream of the allECD operon that encodes enzymes for the preceding steps of OXTCase. The three genes allFGH are cloned into pET30b with a 6×His-tag at both the N- and C-termini, recombinant overexpression of His6-AllF-AllG-AllH-His6 in Escherichia coli strain BL21(DE3) [Kim 2024]
kcat/KM Value [1/(mM*s)] in Escherichia coli: 1.6 (pH 9.0, 30°C, recombinant His-tagged enzyme) [Kim 2024]; 27.3 (pH 9.0, 30°C, recombinant His-tagged enzyme) [Kim 2024]
Substrates and products in Streptococcus allantoicus: carbamoyl phosphate + oxamate <=> phosphate + oxalureate [Bojanowski 1964]
Metals and ions in Streptococcus allantoicus: Ca2+ (supports activity) [Bojanowski 1964]; Mg2+ (required for activity) [Bojanowski 1964]; Mn2+ (required for activity) [Bojanowski 1964]
Specific activity in Streptococcus allantoicus: 0.11 µmol/min/mg (crude extract, in the presence of Ca2+) [Bojanowski 1964]; 0.59 µmol/min/mg (crude extract, in the presence of 2.5 mM Mn2+) [Bojanowski 1964]; 0.6 µmol/min/mg (crude extract, in the presence of 2.5 mM Mg2+) [Bojanowski 1964]
pH optimum in Streptococcus allantoicus: 8.3-8.7 [Bojanowski 1964]
pH range in Streptococcus allantoicus: 7.5-9.5 [Bojanowski 1964]
Natural substrates and products in Escherichia coli K12: phosphate + N-carbamoyl-2-oxoglycine <=> carbamoyl phosphate + oxamate (in the reverse reaction the quantity of generated oxalurate is relatively limited) [Kim 2024]; phosphate + N-carbamoyl-2-oxoglycine <=> carbamoyl phosphate + oxamate [Kim 2021]
Substrates and products in Escherichia coli K12: carbamoyl phosphate + oxamate <=> phosphate + N-carbamoyl-2-oxoglycine [Kim 2024]; HPLC, TIC, LC-MS, and NMR analyses of substrate and product [Kim 2024]; phosphate + N-carbamoyl-2-oxoglycine <=> carbamoyl phosphate + oxamate [Kim 2024]
Natural substrates and products in Enterococcus faecalis: carbamoyl phosphate + oxamate -> phosphate + oxalureate (involved in the oxalureate catabolic pathway) [Wauwen 1986]

Enzyme: EC 2.1.3.5: oxamate carbamoyltransferase.
Class: Transferases > Transferring one-carbon groups > Carboxy- and carbamoyltransferases
Synonyms: oxamic transcarbamylase
KEGG pathways: Microbial metabolism in diverse environments; Purine metabolism
MetaCyc pathways: allantoin degradation IV (anaerobic)
Protein in Escherichia coli: allF (Q47208), allG (P77129), allH (P0AAS5) (the OXTCase of Escherichia coli is encoded by three genes, allF (fdrA), allG (ylbE), and allH (ylbF)) [Kim 2024]; allF (Q47208) [Kim 2021]
Names used in Escherichia coli: AllF-AllG-AllH [Kim 2024]; AllFGH [Kim 2024]; FdrA-YlbE-YlbF [Kim 2024]; oxamic transcarbamylase [Kim 2024]; OXTCase [Kim 2024]; AllF (SwissProt) [Kim 2021]; FdrA [Kim 2021]; ocarbamoyltransferase subunit AllF (SwissProt) [Kim 2021]
Protein in Streptococcus allantoicus: studied in [Bojanowski 1964]
Protein in Escherichia coli K12: allF (Q47208), allG (P77129), allH (P0AAS5) (the OXTCase of Escherichia coli is encoded by three genes, allF (fdrA), allG (ylbE), and allH (ylbF)) [Kim 2024]; allF (Q47208) [Kim 2021]
Protein in Enterococcus faecalis: strain ATCC 11700, enzyme is induced in cells growing on oxalureate [Wauwen 1986]

References:
[Bojanowski 1964] Bojanowski, R.; Gaudy, E.; Valentine, R.C.; Wolfe, R.S. Oxamic transcarbamylase of Streptococcus allantoicus (1964), J. Bacteriol., 87, 75-80.
[Wauwen 1986] Wauwen, C.V.; Simon, J.P.; Slos, P.; Stalon, V. Control of enzyme synthesis in the oxalureate catabolic pathway of Streptococcus faecalis ATCC 11700: evidence for the existence of a third crbamate kinase (1986), Arch. Microbiol., 145, 386-390.
[Kim 2024] Kim, N.Y.; Kim, O.B. Oxamic transcarbamylase of Escherichia coli is encoded by the three genes allFGH (formerly fdrA, ylbE, and ylbF) (2024), Appl. Environ. Microbiol., 90, e0095724.
[Kim 2021] Kim, N.Y.; Lee, Y.J.; Park, J.W.; Kim, S.N.; Kim, E.Y.; Kim, Y.; Kim, O.B. An Escherichia coli FdrA variant derived from syntrophic coculture with a methanogen increases succinate production due to changes in allantoin degradation (2021), mSphere, 6, e0065421.